Possible Homo sapiens genes, matched automatically to the figure's text: KEAP1, NLRP3, HMGB1, TXNIP

Caption: The NLRP3 inflammasome in the liver fibrosis. After the PAMPs act on the livers, they destroy the hepatocytes, and activate the NLRP3 inflammasomes in hepatocytes, leading to hepatocyte necrosis. The necrotic liver cells release DAMPs, which can activate Kupffer cells (KCs). The KCs recognize PAMPs through TLRs on the one hand, and induce the expressions of NLRP3 inflammasome-related pathway components such as NLRP3, pro-caspase-1, and pro-IL-1β through TLRs-NF-κB pathways. On the other hand, the KCs recognize DAMPs, which can directly damage mitochondria and cause them to release ROS. As the upstream signal of NLRP3, ROS activates NLRP3 through the ROS-TXNIP pathway. ROS also promotes the transfer of high mobility group box 1 (HMGB1) from the nucleus to the cytoplasm. The HMGB1 can also activate NLRP3 through the TLR4-NF-κB pathways. After NLRP3 is activated, NLRP3 forms NLRP3 inflammasome together with ASC and pro-caspase-1. Nuclear factor erythroid 2-related factor 2 (Nrf2) is an important transcription factor that regulates cellular anti-oxidative stress. Under physiological conditions, the cytoplasmic protein chaperone molecule Kelch-like ECH-associated protein 1 (Keap1) in KCs binds to Nrf2 and makes it appear to be inhibited. When mitochondria release ROS, Nrf2 dissociates from Keap1 and moves into the nucleus, and combines with the antioxidant response element (ARE) to activate the antioxidant enzyme heme oxygenase-1 (HO-1) expression to inhibit the activation of ROS/NLRP3 inflammasome pathways. The antioxidant response cannot resist the oxidation response, which leads to the KCs activation. Activated KCs activate HSCs by releasing TGF-β and IL-1β, which activate the NLRP3 inflammasome in HSCs. The activated HSCs express α-smooth muscle actin (α-SMA) and Collagen I, leading to ECM deposition and eventually progressing into liver fibrosis.
Paper: Inflammasomes and Fibrosis. Wen-Juan Zhang, et al. Front Immunol. 2021;12:643149. PMC8226128, F3
Pathway figure: Inflammasomes and Fibrosis
